Organism: Cronobacter sakazakii (strain ATCC BAA-894) (Enterobacter sakazakii)

Member: Cysteine desulfurase IscS, gene iscS (ESA_00721), UniProt A7MGX8, EC 2.8.1.7
  (sulfur carrier)-H + L-cysteine = (sulfur carrier)-SH + L-alanine [RHEA:43892]
  Cofactors: pyridoxal 5'-phosphate
  Location: Cytoplasm
  Evidence for the pathway: by sequence model
Member: Cysteine desulfuration protein SufE, gene sufE (ESA_02089), UniProt A7MF58
  Location: Cytoplasm
  Function: Participates in cysteine desulfuration mediated by SufS. Cysteine desulfuration mobilizes sulfur from L-cysteine to yield L-alanine and constitutes an essential step in sulfur metabolism for biosynthesis of a variety of sulfur-containing biomolecules. Functions as a sulfur acceptor for SufS, by mediating the direct transfer of the sulfur atom from the S-sulfanylcysteine of SufS, an intermediate product of cysteine desulfuration process.
  Evidence for the pathway: by sequence model
Member: Cysteine desulfurase, gene sufS (ESA_02090), UniProt A7MF59, EC 2.8.1.7, 4.4.1.16
  (sulfur carrier)-H + L-cysteine = (sulfur carrier)-SH + L-alanine [RHEA:43892]
  L-selenocysteine + AH2 = hydrogenselenide + L-alanine + A + H(+) [RHEA:11632]
  Cofactors: pyridoxal 5'-phosphate
  Location: Cytoplasm
  Evidence for the pathway: by sequence model

Pathway: iron-sulfur cluster biosynthesis (cofactor biosynthesis) in Cronobacter sakazakii (strain ATCC BAA-894) (Enterobacter sakazakii).
